Ortholog: small nucleolar RNA SNORA12
KEGG ortholog K28392
Symbol: SNORA12, U108

Genes in model organisms:
* Homo sapiens (human): 124900269, 124900537, SNORA12
